xyloglucan degradation II (exoglucanase)

Organisms with evidence: Aspergillus aculeatus, Aspergillus niger, Aspergillus nidulans FGSC A4, Arabidopsis thaliana, Trichoderma reesei, Escherichia coli str. K-12 substr. MG1655, Saccharolobus solfataricus
Source: MetaCyc
The source copy stores no step order; order and directions below are inferred from shared metabolites.

Identifier: PWY-6807
Pathway class: Glycan Pathways; Xyloglucan Degradation
Expected taxonomic range: Fungi

Reaction steps:
1. a xyloglucan + H2O => XXFG xyloglucan oligosaccharide + XLFG xyloglucan oligosaccharide + XLXG xyloglucan oligosaccharide (EC 3.2.1.151; RXN-12401)
   enzyme: xyloglucan-specific endo-β-1,4-glucanase, gene not recorded
   enzyme: xyloglucan-specific endo-β-1,4-glucanase [Aspergillus aculeatus], encoded by xgeA (O94218)
   enzyme: xyloglucanendohydrolase [Aspergillus niger], encoded by xgeA (A1XP58)
2. XXFG xyloglucan oligosaccharide + H2O => XXLG xyloglucan oligosaccharide + L-fucopyranose (EC 3.2.1.51; RXN-19378)
   enzyme: XXFG α fucosidase [Aspergillus nidulans], encoded by afcA (AN8149)
   enzyme: XXFG α-fucosidase [Arabidopsis thaliana], encoded by FXG1 (At1g67830)
3. XXLG xyloglucan oligosaccharide + H2O => XXXG xyloglucan oligosaccharide + D-galactopyranose (EC 3.2.1.23; RXN-12398)
   enzyme: XXLG xyloglucan oligosaccharide β-galactosidase [Aspergillus niger], encoded by lacA (P29853)
   enzyme: XXLG xyloglucan oligosaccharide β-galactosidase [Trichoderma reesei], encoded by bga1 (Q70SY0)
4. XLFG xyloglucan oligosaccharide + H2O => XLLG xyloglucan oligosaccharide + L-fucopyranose (EC 3.2.1.51; RXN-19379)
   enzyme: XLFG α fucosidase [Aspergillus nidulans], encoded by afcA (AN8149)
   follows step 1
5. XLLG xyloglucan oligosaccharide + 2 H2O => XXXG xyloglucan oligosaccharide + 2 D-galactopyranose (EC 3.2.1.23; RXN-12400)
   enzyme: XLLG xyloglucan oligosaccharide β-galactosidase [Aspergillus niger], encoded by lacA (P29853)
   enzyme: XLLG xyloglucan oligosaccharide β-galactosidase [Trichoderma reesei], encoded by bga1 (Q70SY0)
6. XLXG xyloglucan oligosaccharide + H2O => XXXG xyloglucan oligosaccharide + D-galactopyranose (EC 3.2.1.23; RXN-12399)
   enzyme: XLXG xyloglucan oligosaccharide β-galactosidase [Aspergillus niger], encoded by lacA (P29853)
   enzyme: XLXG xyloglucan oligosaccharide β-galactosidase [Trichoderma reesei], encoded by bga1 (Q70SY0)
   follows step 1
7. XXXG xyloglucan oligosaccharide + 3 H2O => 3 isoprimeverose + D-glucopyranose (EC 3.2.1.120; 3.2.1.120-RXN)
   enzyme: oligoxyloglucan β-glycosidase, gene not recorded (protein oligoxyloglucan β-glycosidase monomer); inhibited by Cu2+, Hg2+
   follows step 3, 5
8. isoprimeverose + H2O => D-glucopyranose + α-D-xylopyranose (EC 3.2.1.177; RXN-12402)
   enzyme: isoprimeverose α-xylosidase [Escherichia coli], encoded by yicI (b3656)
   enzyme: isoprimeverose α-xylosidase [Sulfolobus solfataricus], encoded by xylS (SSO3022); inhibited by Zn2+

Genes (7): xgeA, afcA, FXG1, lacA, bga1, yicI, xylS
